hhip (ZFIN:ZDB-GENE-030131-4827)
Organism: Danio rerio
Type: Gene Ontology causal activity model

Annotated activities:
- hhip acts causally upstream of or within negative regulation of muscle organ development [PMID 16765934]
- hhip acts causally upstream of or within fin development [PMID 9007245]
- hhip acts causally upstream of or within negative regulation of smoothened signaling pathway [PMID 16121254]
- hhip acts causally upstream of or within negative regulation of signal transduction [PMID 16765934]
Other statements:
- hhip (located in membrane) [PMID 16121254]
- hhip (located in plasma membrane) [PMID 16765934]